Organisms with evidence: Saccharomyces cerevisiae, Bacillus subtilis subsp. subtilis str. 168, Chloroflexus aurantiacus J-10-fl, Scheffersomyces stipitis CBS 6054, Escherichia coli str. K-12 substr. MG1655, Methanocaldococcus jannaschii, Azotobacter vinelandii DJ
Source: MetaCyc

Steps:
1. methylglyoxal + NADPH + H+ => (S)-lactaldehyde + NADP+ (EC 1.1.1.283)
   enzyme: NADPH-dependent methylglyoxal reductase [Saccharomyces cerevisiae], encoded by GRE2 (YOL151W)
   enzyme: methylglyoxal reductase [Bacillus subtilis], encoded by yvgN (BSU33400)
   enzyme: methylglyoxal reductase (NADPH-dependent), gene not recorded; activated by L-dithiothreitol, 2-mercaptoethanol, glutathione; inhibited by Co2+, p-chloromercuribenzoate, Ni2+, Cu2+, Zn2+
2. (S)-lactaldehyde + NAD+ + H2O => (S)-lactate + NADH + 2 H+ (EC 1.2.1.22)
   enzyme: L-lactaldehyde dehydrogenase [Chloroflexus aurantiacus J-10-fl], encoded by rhaEW (A9WGG0)
   enzyme: lactaldehyde dehydrogenase [Bacillus subtilis], encoded by rhaEW (BSU31220)
   enzyme: NAD+ L-lactaldehyde dehydrogenase [Scheffersomyces stipitis], encoded by LADH (A3LNE3)
   enzyme: L-lactaldehyde dehydrogenase, gene not recorded
   enzyme: lactaldehyde dehydrogenase [Escherichia coli], encoded by aldA (b1415); activated by a sulfhydryl group; inhibited by (S)-lactaldehyde, iodoacetate, Cu2+, NADH; located in cytosol
   enzyme: lactaldehyde dehydrogenase [Methanocaldococcus jannaschii], encoded by MJ1411; inhibited by iodoacetamide, N-ethylmaleimide
   enzyme: L-lactaldehyde dehydrogenase [Azotobacter vinelandii DJ], encoded by ladh (C1DMY3)
3. (S)-lactate + 2 oxidized c-type cytochrome => pyruvate + 2 reduced c-type cytochrome + 2 H+ (EC 1.1.2.3)
   enzyme: L-lactate dehydrogenase [Saccharomyces cerevisiae], encoded by CYB2 (YML054C); inhibited by (S)-malate (allosteric), oxalate (allosteric), (R)-glycerate (allosteric), 3-phenyl-2-oxopropanoate (allosteric), oxygen (allosteric)

Genes (8): GRE2, yvgN, rhaEW, LADH, aldA, MJ1411, ladh, CYB2

This is the pathway methylglyoxal degradation V

Identifier: PWY-5458
Pathway class: Methylglyoxal Detoxification
Linked pathways: pyruvate -> pyruvate decarboxylation to acetyl CoA I
Expected taxonomic range: Fungi
